ARL13B-mediated ciliary trafficking of INPP5E

Organism: Homo sapiens
Source: Reactome R-HSA-5624958; GO: cilium assembly (GO:0060271)

Part of: Cargo trafficking to the periciliary membrane

ARL13B is a ciliary-localized small GTPase with an atypical C-terminus containing a coiled coil domain and a proline rich domain (PRD) (Hori et al, 2008). Mutations in ARL13B are associated with the development of the ciliopathy Joubert's Syndrome (Cantagrel et al, 2008; Parisi et al, 2009). Studies in C. elegans and vertebrates suggest that ARL13B may play a role in stabilizing the interaction between the IFT A and B complexes and the kinesin-2 motors during anterograde traffic in the cilium (Cevik et al, 2010; Li et al, 2010; Cevik et al, 2013; reviewed in Li et al, 2012; Zhang et al, 2013). Recent work has shown an additional role for ARL13B in trafficking the inositol polyphosphate-5-phosphatase E (INPP5E) to the cilium through a network that also involves the phosphodiesterase PDE6D and the centriolar protein CEP164 (Humbert et al, 2012; Thomas et al, 2014; reviewed in Zhang et al, 2013). Mutations in INPP5E are also associated with the development of Joubert syndrome and other ciliopathies (Bielas et al, 2009; Jacoby et al, 2009; reviewed in Conduit et al, 2012).
References, PMID: 18674751, 18554500, 19668216, 22389062, 23150559, 19668215, 19876931, 20530210, 20231383, 24166846, 22828281, 24339792, 23548655

Steps in order:

1. PDE6D binds INPP5E
The inositol polyphosphate phosphatase INPP5E is a ciliary localized peripheral membrane protein with a CaaX prenylation motif in its C-terminus (Jacoby et al, 2009; Bielas et al, 2009; Humbert et al, 2012). This motif is downstream of the ciliary targeting sequence and prenylation is not required for the ciliary localization of INPP5E. The CaaX motif is required for the interaction between INPP5E and the phosphodiesterase PDE6D, and PDE6D is required for the ciliary localization of full length INPP5E but not a truncated solubilized form. These data suggest that PDE6D may play a role in extracting prenylated INPP5E from a donor membrane prior to ciliary targeting (Humbert et al, 2012).
Reaction: INPP5E + PDE6D → PDE6D:INPP5E
Location: cytosol
Where:
  PDE6D:INPP5E = complex of INPP5E, PDE6D
References, PMID: 19668215, 19668216, 23150559
Followed by: step 2

2. INPP5E translocates to the primary cilium
INPP5E is a ciliary peripheral membrane protein that is associated with the ciliopathy Joubert's Syndrome (Bielas et al, 2009; Jacoby et al, 2009). Ciliary localization of the full-length protein depends on a targeting sequence and interactions with PDE6D and ARL13B, although the detailed mechanism remains unresolved (Humbert et al, 2012).
Reaction: PDE6D:INPP5E [cytosol] → PDE6D:INPP5E [cilium]
References, PMID: 19668215, 19668216, 23150559
Followed by: step 3

3. ARL13B binds INPP5E
The small GTPase ARL13B is required for the ciliary localization of INPP5E. ARL13B binds directly to INPP5E and is thought to displace PDE6D from the complex (Humbert et al, 2012).
Reaction: PDE6D:INPP5E + ARL13B → ARL13B:INPP5E:PDE6D
Location: cilium
Where:
  ARL13B:INPP5E:PDE6D = complex of ARL13B, PDE6D, INPP5E
References, PMID: 23150559
Followed by: step 4

4. PDE6D dissociates from ARL13B:INPP5E
ARL13B promotes the ciliary localization of INPP5E by interacting with it directly and displacing PDE6D from the complex (Humbert et al, 2012).
Reaction: ARL13B:INPP5E:PDE6D → PDE6D + ARL13B:INPP5E
Location: cilium
Where:
  ARL13B:INPP5E = complex of ARL13B, INPP5E
References, PMID: 23150559

Participating genes (3): ARL13B, INPP5E, PDE6D